benidipine
Rattus, Comparative Toxicogenomics Database, MeSH C061004

Benidipine results in decreased expression of protein:
- ECE1, EDN1, EDNRA, EDNRB, MAPK1, MAPK3 (PMID 16387788)
